# PIM1
Organism: Homo sapiens
Identifier: P11309
Protein name: Serine/threonine-protein kinase pim-1

Regulation collected from pathway and interaction resources:
PIM1 (Serine/threonine-protein kinase pim-1) acts on PIM1 [HINT, Kinexus, iPTMnet; PMID 15319445, 15808862, 18287029, 9099695]
BMX (Cytoplasmic tyrosine-protein kinase BMX) acts on PIM1 [Kinexus, SPIKE; PMID 14981536, 16186805, 17145710]
STAT3 (Signal transducer and activator of transcription 3) activates PIM1 [SPIKE, Wang; PMID 11533249, 17145710]
PRKACA (cAMP-dependent protein kinase catalytic subunit alpha) activates PIM1 [SIGNOR; PMID 30017192]
PRKCA (Protein kinase C alpha type) acts on PIM1 [PhosphoSite; PMID 30017192]
Signalling regulators without a cited paper, each activates PIM1: HRAS, IL3, KRAS, MAP3K7, NRAS, STAT1, STAT2, STAT4, STAT5A, STAT5B, STAT6 [Wang]
STAT3 (Signal transducer and activator of transcription 3) induces transcription of PIM1 [ARACNe-GTEx, ExTRI, GEREDB, JASPAR, KEGG, KEGG-MEDICUS, NTNU.Curated, RegNetwork, TRED, TRRUST, DoRothEA confidence A; PMID 10068671, 17717068, 18426800, 22273698]
STAT5A (Signal transducer and activator of transcription 5A) induces transcription of PIM1 [DoRothEA-A, ExTRI, GEREDB, KEGG, KEGG-MEDICUS, RegNetwork, SIGNOR, TRED, DoRothEA confidence A; PMID 11564778, 14695224, 15498859, 16146838]
AR (Androgen receptor) induces transcription of PIM1 [ExTRI, HTRIdb; PMID 13679438, 20610535]
ABL1 (Tyrosine-protein kinase ABL1) induces transcription of PIM1 [TRRUST; PMID 15145216]
EPAS1 (Endothelial PAS domain-containing protein 1) regulates transcription of PIM1 [PAZAR; PMID 20061373]
ERG (Transcriptional regulator ERG) induces transcription of PIM1 [ExTRI, NTNU.Curated, SIGNOR, TRRUST, DoRothEA confidence D; PMID 22140532]
FOXP3 (Forkhead box protein P3) regulates transcription of PIM1 [HTRIdb; PMID 20554955]
HOXA9 (Homeobox protein Hox-A9) induces transcription of PIM1 [ExTRI, GOA, SIGNOR; PMID 17327400]
OLIG2 (Oligodendrocyte transcription factor 2) induces transcription of PIM1 [Pavlidis2021; PMID 27165742]
STAT1 (Signal transducer and activator of transcription 1-alpha/beta) induces transcription of PIM1 [HOCOMOCO, KEGG, KEGG-MEDICUS, PAZAR, ReMap, RegNetwork, TRED, TRRUST, DoRothEA confidence A; PMID 10068671]
STAT4 (Signal transducer and activator of transcription 4) induces transcription of PIM1 [KEGG, KEGG-MEDICUS, RegNetwork, TRED, TRRUST, DoRothEA confidence A; PMID 10068671]
Transcription factors without a cited paper, each induces transcription of PIM1: SP1 [ENCODE-distal, HOCOMOCO, ReMap, TFactS, TRRD, DoRothEA confidence A]; STAT2 [KEGG, KEGG-MEDICUS, ReMap, DoRothEA confidence B]; STAT5B [KEGG, KEGG-MEDICUS, RegNetwork, TRED, DoRothEA confidence A]; STAT6 [KEGG-MEDICUS]
hsa-miR-1-3p targets the mRNA of PIM1 [miRDeathDB, miRTarBase, miRecords; PMID 18818206, 21051663, 26820394]
hsa-miR-486 targets the mRNA of PIM1 [miRTarBase, ncRDeathDB; PMID 33955505, 34519263, 25104088]
hsa-miR-101-3p targets the mRNA of PIM1 [miRTarBase; PMID 26693056]
hsa-miR-124-3p targets the mRNA of PIM1 [miRTarBase; PMID 27088547]
hsa-miR-16 targets the mRNA of PIM1 [miRTarBase; PMID 22970245]
hsa-miR-192-5p targets the mRNA of PIM1 [miRTarBase; PMID 19074876]
hsa-miR-210-3p targets the mRNA of PIM1 [miRTarBase; PMID 19782034]
hsa-miR-214 targets the mRNA of PIM1 [miRTarBase; PMID 26820394]
hsa-miR-33b targets the mRNA of PIM1 [miRTarBase, ncRDeathDB; PMID 22983447]
hsa-miR-33b* targets the mRNA of PIM1 [ncRDeathDB; PMID 22983447]
hsa-miR-486-3p targets the mRNA of PIM1 [miRTarBase; PMID 33955505]
hsa-miR-542-3p targets the mRNA of PIM1 [miRTarBase; PMID 27107696]
Small molecules without a cited paper, each acts on PIM1: 123631, 24821094, 4212, 5284616, 9931954 [CancerDrugsDB]
Phosphorylation at Ser65 by PRKACA [SIGNOR; PMID 30017192]; PRKCA [PhosphoSite]
Phosphorylation at Ser95 by PIM1 [KEA; PMID 9099695]
Phosphorylation at Ser280 by PIM1 [KEA; PMID 9099695]
Phosphorylation at Thr295 by PIM1 [KEA; PMID 9099695]
Phosphorylation at Tyr309 by BMX [KEA; PMID 14981536]
Binding partners, no direction known: EGFR [HINT, Lit-BM-17; PMID 24658140, 25402006]

Intercellular roles and location: intracellular, plasma membrane, receptor
SIGNOR pathways: Acute Myeloid Leukemia